Tyrosine metabolism in Escherichia coli O103:H2 str. 12009
Subsystem of iECO103_1326, a genome-scale metabolic model of Escherichia coli O103:H2 str. 12009. It holds 1 reaction and 1 gene.

- 2-Oxohept-3-ene-1,7-dioate + H2O -> 2,4-Dihydroxyhept-2-enedioate in the cytosol. 2-oxo-hept-3-ene-1,7-dioate hydratase (EC 4.2.1.-), encoded by hpaH. KEGG R04132; MetaNetX MNXR143260.